Regulon: acrR regulon
Species: Escherichia coli str. K-12 substr. MG1655
Database: Abasy Atlas
Regulator gene: b0464, DNA-binding transcriptional repressor AcrR

Repressed targets (11):
- acrR (b0464), AcrR DNA-binding transcriptional repressor: strong evidence
- b4439, ncRNA: strong evidence
- marA (b1531), MarA DNA-binding transcriptional dual regulator: strong evidence
- marB (b1532), multiple antibiotic resistance protein: strong evidence
- acrB (b0462), AcrAB-TolC multidrug efflux system - permease subunit: strong evidence
- flhC (b1891), FlhC: strong evidence
- acrA (b0463), AcrAB-TolC multidrug efflux system - membrane fusion protein: strong evidence
- marR (b1530), MarR transcriptional repressor: strong evidence
- soxR (b4063), SoxR DNA-binding transcriptional dual regulator: strong evidence
- soxS (b4062), SoxS DNA-binding transcriptional dual regulator: strong evidence
- flhD (b1892), FlhD: strong evidence
